Organism: Homo sapiens

Regulation collected from pathway and interaction resources:
- EGFR (Epidermal growth factor receptor) acts on [this gene product] [HPRD, Lit-BM-17, NetPath, PhosphoPoint, SPIKE; PMID 16169070, 19531499]
- PRKCA (Protein kinase C alpha type) acts on [this gene product] [PhosphoSite, iPTMnet; PMID 25627689]
- Phosphorylation at Ser146 by PRKCA [PhosphoSite]
- Binding partners, no direction known: APP [HINT, InnateDB; PMID 21244100, 21832049]; ATP5F1A [HINT, HPRD; PMID 27499296, 33961781, 37244256, 8065448]; ATP5F1B [HINT, HPRD, IntAct; PMID 33961781, 37244256, 8065448]; CA12 [HPRD, SPIKE; PMID 16169070]; CCND3 [HPRD, SPIKE; PMID 16169070]; CCT7 [HPRD, SPIKE; PMID 16169070]; CHMP2B [HPRD, SPIKE; PMID 16169070]; DPP3 [HPRD, SPIKE; PMID 16169070]; ELOF1 [HPRD, SPIKE; PMID 16169070]; GDPD2 [HPRD, SPIKE; PMID 16169070]; ITIH2 [HPRD, SPIKE; PMID 16169070]; MED15 [HPRD, SPIKE; PMID 16169070, 16713569]; MPP1 [HPRD, SPIKE; PMID 16169070]; NDUFB3 [HPRD, SPIKE; PMID 16169070]; NGEF [HPRD, SPIKE; PMID 16169070]; PAWR [HPRD, SPIKE; PMID 16169070]; PJA1 [HPRD, SPIKE; PMID 16169070]; PNO1 [HPRD, SPIKE; PMID 16169070]; POLA2 [HPRD, SPIKE; PMID 16169070]; PTN [HPRD, SPIKE; PMID 16169070, 16713569]; ZNF337 [HPRD, SPIKE; PMID 16169070]

Intercellular roles and location: intracellular, receptor
NetPath pathways: Epidermal growth factor receptor (EGFR)

Target: ATP5F1C
Identifier: P36542
Protein name: ATP synthase F(1) complex subunit gamma, mitochondrial